cystathionine beta-synthase
EC 4.2.1.22
Class: Lyases > Carbon-oxygen lyases > Hydro-lyases
Systematic name: L-serine hydro-lyase (adding homocysteine; L-cystathionine-forming)
Also called: serine sulfhydrase; beta-thionase; methylcysteine synthase; cysteine synthase (incorrect); serine sulfhydrylase; L-serine hydro-lyase (adding homocysteine)

## Reaction
- L-serine + L-homocysteine = L-cystathionine + H2O

## Reactions in KEGG
- L-Serine + Hydrogen sulfide <=> L-Cysteine + H2O (R00891)
- L-Serine + L-Homocysteine <=> Cystathionine + H2O (R01289)
- L-Serine + Selenohomocysteine <=> L-Selenocystathionine + H2O (R04942)
- L-Serine + L-Homocysteine <=> L-Cystathionine + H2O (R01290)

## Substrates
- L-serine; L-homocysteine

## Products
- L-cystathionine; H2O

## Pathways
- Glycine, serine and threonine metabolism (map00260)
- Cysteine and methionine metabolism (map00270)
- One carbon pool by folate (map00670)
- Metabolic pathways (map01100)
- Biosynthesis of secondary metabolites (map01110)

## Comment
- A pyridoxal-phosphate protein. A multifunctional enzyme: catalyses beta-replacement reactions between L-serine, L-cysteine, cysteine thioethers, or some other beta-substituted alpha-L-amino acids, and a variety of mercaptans.

## Orthologs
- cysteine synthase / O-phosphoserine sulfhydrylase / cystathionine beta-synthase (cysO, K10150)
- cystathionine beta-synthase (CBS, K01697): human CBS; budding yeast CYS4

## History
- EC 4.2.1.22 created 1961 (EC 4.2.1.21 created 1961, incorporated 1964, EC 4.2.1.23 created 1961, incorporated 1972)

## References
- Braunstein AE et al. Specificity and some other properties of liver serine sulphhydrase: evidence for its identity with cystathionine  -synthase. Biochim Biophys Acta 242:247-60 (1971) PMID:5121611
- Nakagawa H and Kimura H. Purification and properties of cystathionine synthetase synthetase from rat liver: separation of cystathionine synthetase from serine dehydratase. Biochem Biophys Res Commun 32:209-14 (1968) PMID:5672136
- SCHLOSSMANN K et al. [Biosynthesis of cysteine. I. Detection and isolation of serine sulfhydrase from baker's yeast.] Biochem Z 336:258-73 (1962) PMID:13991884
